Alx4: innate immunity interactions
Curated in InnateDB. Organism: Mus musculus.

- Alx4 interacts with Lef1 (physical association). coimmunoprecipitation, fibroblast, kidney, PMID 11696550; pull down, fibroblast, kidney, PMID 11696550
- Ncam1 interacts with Alx4 (physical association; Ncam1 dna). electrophoretic mobility supershift assay, fibroblast, kidney, PMID 11696550; unspecified method, PMID 11696550
- Tbx21 interacts with Alx4 (physical association). two hybrid, epithelial cell, ovary cell line, PMID 20211142